Lycoris radiata bulb
KEGG drug D12044

Properties
  Source: Lycoris radiata
  Component: Lycorine, Galantamine, Tazettine, Homolycorine

Efficacy
  Emetic, Expectorant

Classification
  Risk category of Japanese OTC drugs > Second-class OTC drugs > Crude drugs > Lycoris radiata (red spider lily)
  Crude drugs > Monocot plants > Amaryllidaceae (amaryllis family)

Comment
  Lycoris radiata bulb

Cross-references
  PubChem: 497620457
